HMG20B (high mobility group 20B)
Signalling relations curated in SPIKE. Organism: Homo sapiens.

Member of: BHC (complex)
Upstream: ATR regulates (effect not stated) HMG20B by phosphorylation. QIN [Mu 2007, PMID 17478428]
Interacts with: TACC2 (IP) [PMID 16169070]; VIM (IP) [PMID 16169070]; CCDC85B (Y2H) [PMID 16189514]; HNRNPL (IP) [PMID 16169070]